Relations of Homo sapiens ZNF395 in Comparative Toxicogenomics Database, through Pathway Commons
Gene-to-gene relations here were derived automatically, often by joining two papers through a shared chemical. They need not mean that one gene acts on the other.

ZNF395 has its expression controlled by ESR1 [PMID 19059307]; ESR2 [PMID 19059307]; INS [PMID 28628672]; NOG [PMID 27188386]; TGFB1 [PMID 30165855].
ZNF395 is affected by (-)-demecolcine [PMID 23649840]; 17beta-estradiol [PMID 22574217, 30165855]; 2,3,7,8-tetrachlorodibenzodioxine [PMID 20106945]; 3,3',4,4',5-pentachlorobiphenyl [PMID 19692669]; 3-isobutyl-1-methyl-7H-xanthine [PMID 28628672]; 4,4'-sulfonyldiphenol [PMID 27685785]; CGP 52608 [PMID 28238834]; Resveratrol [PMID 23557933]; S-(1,2-dichlorovinyl)-L-cysteine [PMID 35811015]; Vincristine [PMID 23649840]; acrylamide [PMID 32763439]; aflatoxin B1 [PMID 21641981, 27153756]; aristolochic acid A [PMID 33212167]; benzo[a]pyrene [PMID 20106945, 21632981, 26238291, 27901495]; benzo[a]pyrene diol epoxide I [PMID 19150397]; bisphenol A [PMID 21786754, 25181051, 28628672, 30903817]; butanal [PMID 26079696]; carbamazepine [PMID 25979313]; copper(II) sulfate [PMID 19549813]; coumestrol [PMID 19167446]; cyclosporin A [PMID 20106945, 25562108]; dexamethasone [PMID 28628672]; dorsomorphin [PMID 27188386]; formaldehyde [PMID 23649840]; fulvestrant [PMID 31601247].
ZNF395 is affected by hydrogen peroxide [PMID 20044591]; indometacin [PMID 28628672]; iron dichloride [PMID 35984750]; lipopolysaccharide [PMID 35811015]; menadione [PMID 20044591]; methylmercury chloride [PMID 28001369]; paracetamol [PMID 29067470]; phenylmercury acetate [PMID 26272509, 27188386]; propanal [PMID 26079696]; quercetin [PMID 21632981]; raloxifene hydrochloride [PMID 19059307]; silicon dioxide [PMID 25895662]; tamoxifen [PMID 19059307]; tert-butyl hydroperoxide [PMID 15336504]; testosterone [PMID 33359661]; trichostatin A [PMID 24935251]; urethane [PMID 28818685]; valproic acid [PMID 23179753, 23527032, 24935251, 25979313, 29154799].
ZNF395 is in a complex with RORA.